Dlk1 (MGI:MGI:94900)
Organism: Mus musculus
Type: Gene Ontology causal activity model

Annotated activities:
- Dlk1 acts causally upstream of or within post-embryonic development [direct assay: PMID 19247431]
- Dlk1 acts causally upstream of or within osteoblast differentiation [mutant phenotype: PMID 21308776]
- Dlk1 acts causally upstream of or within bone mineralization [mutant phenotype: PMID 21308776]
- Dlk1 acts causally upstream of or within regulation of gene expression (occurs in neuron) [mutant phenotype: PMID 19515692]
- Dlk1 acts causally upstream of or within ossification [mutant phenotype: PMID 21308776]
- Dlk1 acts causally upstream of or within negative regulation of Notch signaling pathway [genetic interaction: PMID 21419176]
- Dlk1 acts causally upstream of or within embryonic skeletal system development [direct assay: PMID 19247431]
- Dlk1 acts causally upstream of or within multicellular organism growth [mutant phenotype: PMID 21308776]
- Dlk1 acts causally upstream of or within positive regulation of bone resorption [mutant phenotype: PMID 21308776]
- Dlk1 acts causally upstream of or within embryo development [direct assay: PMID 19247431]
- Dlk1 acts causally upstream of or within positive regulation of cytokine production [direct assay: PMID 21308776]
- Dlk1 has protein binding; input Sort1 [physical interaction: PMID 24928897]
Other statements:
- Dlk1 (located in external side of plasma membrane (part of hepatocyte; part of liver)) [direct assay: PMID 18988804]
- Dlk1 (located in external side of plasma membrane (part of liver; part of hematopoietic cell)) [direct assay: PMID 18988804]